One subsystem of OptFlux repository model iMH805_775, a genome-scale metabolic model of Saccharomyces cerevisiae: 18 reactions.

1. aconitase, EC 4.2.1.3
   Citrate ⇌ Isocitrate  (cytoplasm)
   Evidence: PMID 9175438

2. isocitrate dehydrogenase (NADP), EC 1.1.1.42
   Isocitrate + NADP+ ⇌ 2-Oxoglutarate + CO2 + NADPH  (cytoplasm)
   Evidence: PMID 9175438

3. citrate synthase, EC 2.3.3.1
   Acetyl-CoA + H2O + Oxaloacetate ⇌ Citrate + CoA + H+  (mitochondrion)
   Evidence: PMID 9140965

4. Aconitate hydratase, EC 4.2.1.3
   Citrate ⇌ Isocitrate  (mitochondrion)
   Evidence: PMID 9175438

5. Isocitrate dehydrogenase (NAD+), EC 1.1.1.41
   Isocitrate + NAD+ ⇌ 2-Oxoglutarate + CO2 + NADH  (mitochondrion)
   Evidence: PMID 1644826

6. oxoglutarate dehydrogenase (lipoamide), EC 1.2.4.2
   2-Oxoglutarate + H+ + Lipoamide ⇌ CO2 + S-Succinyldihydrolipoamide  (mitochondrion)
   Evidence: PMID 10224250

7. oxoglutarate dehydrogenase (dihydrolipoamide S-succinyltransferase), EC 1.2.4.2
   CoA + S-Succinyldihydrolipoamide ⇌ Dihydrolipoamide + Succinyl-CoA  (mitochondrion)
   Evidence: PMID 2178788

8. Succinate--CoA ligase (ADP-forming), EC 6.2.1.5
   ATP + CoA + Succinate ⇌ ADP + Phosphate + Succinyl-CoA  (mitochondrion)
   Evidence: PMID 9874242

9. Isocitrate dehydrogenase (NADP+), EC 1.1.1.42
   Isocitrate + NADP+ ⇌ 2-Oxoglutarate + CO2 + NADPH  (mitochondrion)
   Evidence: PMID 9813062

10. Aconitate hydratase, EC 4.2.1.3
   Citrate ⇌ Isocitrate  (mitochondrion)
   Evidence: PMID 9175438

11. citrate synthase, EC 2.3.3.1
   Acetyl-CoA + H2O + Oxaloacetate ⇌ Citrate + CoA + H+  (mitochondrion)
   Evidence: PMID 9140965

12. citrate synthase, EC 2.3.3.1
   Acetyl-CoA + H2O + Oxaloacetate ⇌ Citrate + CoA + H+  (peroxisome)
   Evidence: PMID 10587442

13. Isocitrate dehydrogenase (NADP+), EC 1.1.1.42
   Isocitrate + NADP+ ⇌ 2-Oxoglutarate + CO2 + NADPH  (peroxisome)
   Evidence: PMID 9175438

14. Itaconate--CoA ligase (ADP-forming), mitochondrial, EC 6.2.1.5
   ATP + CoA + Itaconate ⇌ ADP + Itaconyl-CoA + Phosphate  (mitochondrion)
   Evidence: PMID 9874242

15. succinate dehydrogenase (ubiquinone-6), mitochondrial, EC 1.3.5.1
   Ubiquinone-6 + Succinate ⇌ Fumarate + Ubiquinol-6  (mitochondrion)
   Evidence: PMID 9929002

16. succinate dehydrogenase (ubiquinone-6), mitochondrial, EC 1.3.5.1
   Ubiquinone-6 + Succinate ⇌ Fumarate + Ubiquinol-6  (mitochondrion)
   Evidence: PMID 9929002

17. succinate dehydrogenase (ubiquinone-6), mitochondrial, EC 1.3.5.1
   Ubiquinone-6 + Succinate ⇌ Fumarate + Ubiquinol-6  (mitochondrion)
   Evidence: PMID 9929002

18. succinate dehydrogenase (ubiquinone-6), mitochondrial, EC 1.3.5.1
   Ubiquinone-6 + Succinate ⇌ Fumarate + Ubiquinol-6  (mitochondrion)
   Evidence: PMID 9929002

Subsystem: Citric Acid Cycle